stas (ZFIN:ZDB-GENE-070117-2390)
GO-CAM causal activity model. Organism: Danio rerio.

Annotated activities:
- ZDB-GENE-070117-2390 acts causally upstream of or within developmental pigmentation [PMID 9007256]